sucrose degradation VII (sucrose 3-dehydrogenase)

Source: MetaCyc pathway diagram

Processes:
1. sucrose + A => 3'-ketosucrose + A(H2)
   catalysed by: D-glucoside-3-dehydrogenase (needs or is activated by atabrine, FAD) (inhibited by Ca2+)
2. 3'-ketosucrose + H2O => 3-dehydro-D-glucopyranose + β-D-fructofuranose
   catalysed by: α-D-3-ketoglucoside 3-ketoglucohydrolase (inhibited by 3-dehydro-D-glucopyranose)
3. β-D-fructofuranose + ATP => H+ + ADP + F6P
   catalysed by: FruK; fructokinase-II; Frk; Mak; hexokinase [chloroplast stroma]; fructokinase / hexokinase; fructokinase-Ia (needs or is activated by K+) (inhibited by D-fructose); fructokinase I; hexokinase; fructokinase II (inhibited by F6P, ADP, D-fructose); fructokinase I (inhibited by D-fructose, F6P); ScrK; fructokinase (recombinant) (inhibited by F6P, D-fructose); fructokinase-Ib (needs or is activated by K+) (inhibited by D-fructose)
4. H+ + NADPH + 3-dehydro-D-glucopyranose => D-glucopyranose + NADP+
   catalysed by: 3-ketoglucose reductase

Identifier: SUCROSEUTIL2-PWY
